MNXR113875: kanamycin A:carbamoyl phosphate ligase (AMP,phosphate-forming)

Reaction: carbamoyl adenylate + kanamycin A = 6''-O-carbamoylkanamycin A + H(+) + AMP
Mass and charge balanced.
Compounds:
- carbamoyl adenylate (MNXM145614; chebi:73674), C11H14N6O8P, charge -1, SMILES NC(=O)OP(=O)([O-])OC[C@H]1O[C@@H](N2C=NC3=C2N=CN=C3N)[C@H](O)[C@@H]1O
- kanamycin A (MNXM5195; chebi:58214), C18H40N4O11, charge 4, SMILES [NH3+]C[C@H]1O[C@H](O[C@H]2[C@H](O)[C@@H](O[C@H]3O[C@H](CO)[C@@H](O)[C@H]([NH3+])[C@H]3O)[C@H]([NH3+])C[C@@H]2[NH3+])[C@H](O)[C@@H](O)[C@@H]1O
- 6''-O-carbamoylkanamycin A (MNXM145744; chebi:73675), C19H41N5O12, charge 4, SMILES NC(=O)OC[C@H]1O[C@H](O[C@@H]2[C@@H](O)[C@H](O[C@H]3O[C@H](C[NH3+])[C@@H](O)[C@H](O)[C@H]3O)[C@@H]([NH3+])C[C@H]2[NH3+])[C@H](O)[C@@H]([NH3+])[C@@H]1O
- H(+) (MNXM1; mnx:PROTON), H, charge 1, SMILES [H+]
- AMP (MNXM728294; chebi:456215), C10H12N5O7P, charge -2, SMILES NC1=NC=NC2=C1N=CN2[C@@H]1O[C@H](COP(=O)([O-])[O-])[C@@H](O)[C@H]1O
EC numbers: 6.1.2.2 (nebramycin 5' synthase)

The same reaction in each source database:
- KEGG R10544 (kanamycin A:carbamoyl phosphate ligase (AMP,phosphate-forming)): O-Carbamoyladenylate + Kanamycin A <=> AMP + 6''-O-Carbamoylkanamycin A
- MetaCyc RXN-13167 (kanamycin A carbamoyltransferase): kanamycin A + (O-carbamoyl)adenylate = 6''-O-carbamoylkanamycin A + AMP + H+
- Rhea 36387: carbamoyl adenylate + kanamycin A = 6''-O-carbamoylkanamycin A + AMP + H(+)
- ModelSEED rxn40315 (kanamycin A:carbamoyl phosphate ligase (AMP,phosphate-forming); kanamycin A carbamoyltransferase): Kanamycin A + O-Carbamoyladenylate = AMP + H+ + 6''-O-Carbamoylkanamycin A
